Reaction: Chromatin + Estradiol-receptor-H1285 complex <-> Receptor-ligand complex (SABIO-RK)

Oryctolagus cuniculus: enzyme, ESR1 (G1SML6). Source: Binding of [3H]estradiol- and [3H]H1285-receptor complexes to rabbit uterine chromatin (PMID 6743683).
  - Estradiol-receptor-H1285 complex + Chromatin => Receptor-ligand complex; tissue uterus
  - Chromatin + Estradiol-receptor-H1285 complex => Receptor-ligand complex; tissue uterus